prostaglandin A1 (cpd39958) in ModelSEED biochemistry

formula C20H31O4, charge -1; SMILES CCCCC[C@H](O)/C=C/[C@H]1C=CC(=O)[C@@H]1CCCCCCC(=O)[O-]; InChIKey BGKHCLZFGPIKKU-LDDQNKHRSA-M

Synonyms: (13E,15S)-15-hydroxy-9-oxoprosta-10,13-dien-1-oate; prostaglandin A1 anion

ChEBI 57398

Formed in:
- Alprostadil => H2O + prostaglandin A1 (rxn52981)
Consumed in:
- prostaglandin A1 => Prostaglandin C1 (rxn48621)
- NAD + prostaglandin A1 => NADH + H+ + 15-oxo-prostaglandin A1 (rxn51354)
- O2 + prostaglandin A1 + reduced [NADPH--hemoprotein reductase] <=> H2O + H+ + 20-hydroxy prostaglandin A1 + oxidized [NADPH--hemoprotein reductase] (rxn53328)